Type: protein
Organism: Homo sapiens

Curated causal relations that act on it:
- CSNK2A1 (Casein kinase II subunit alpha) acts, with unknown effect, on [this protein] by phosphorylation at Ser385 (DDDDDDNsDEEDNDD).
  Evidence (PMID 1985907; in vitro): Both cardiac and skeletal muscle calsequestrins were phosphorylated by casein kinase II, but cardiac calsequestrin was phosphorylated to a higher stoichiometry and at least 50 times more rapidly. The site of rapid phosphorylation of cardiac calsequestrin was localized to the distinct COOH terminus, where a cluster of three closely spaced serine residues are found (S378DEESN-DDSDDDDE-COOH).
- CSNK2A2 (Casein kinase II subunit alpha') acts, with unknown effect, on [this protein] by phosphorylation at Ser385 (DDDDDDNsDEEDNDD).
  Evidence (PMID 1985907; in vitro): Both cardiac and skeletal muscle calsequestrins were phosphorylated by casein kinase II, but cardiac calsequestrin was phosphorylated to a higher stoichiometry and at least 50 times more rapidly. The site of rapid phosphorylation of cardiac calsequestrin was localized to the distinct COOH terminus, where a cluster of three closely spaced serine residues are found (S378DEESN-DDSDDDDE-COOH).

Regulated entity: CASQ2
Identifier: O14958
Protein name: Calsequestrin-2